quizartinib
Homo sapiens, Comparative Toxicogenomics Database, MeSH C544967

Quizartinib results in decreased expression of protein:
- CDKN1A, CHEK1, RAD51, TP53, TYMS, WEE1 (PMID 34665271)
- BCL2, CDK4, CDK6, MYC (PMID 25053825)

Quizartinib results in decreased phosphorylation of protein:
- AKT1, MAPK1, MAPK3, STAT5A, STAT5B (PMID 25053825)

Quizartinib results in increased expression of protein:
- BCL2L11, CDKN1A (PMID 25053825)

Quizartinib results in increased cleavage of protein:
- CASP3 (PMID 34665271)
- PARP1 (PMID 25053825)

Quizartinib results in increased phosphorylation of protein:
- H2AX, RPA2 (PMID 34665271)

Quizartinib results in decreased phosphorylation of protein alternative form:
- FLT3 (PMID 34665271)

Interactions in context:
- (+)-JQ1 compound promotes the reaction [quizartinib results in decreased phosphorylation of AKT1 protein] (PMID 25053825)
- quizartinib promotes the reaction [(+)-JQ1 compound results in decreased phosphorylation of AKT1 protein] (PMID 25053825)
- (+)-JQ1 compound promotes the reaction [quizartinib results in decreased expression of BCL2 protein] (PMID 25053825)
- quizartinib promotes the reaction [(+)-JQ1 compound results in decreased expression of BCL2 protein] (PMID 25053825)
- (+)-JQ1 compound promotes the reaction [quizartinib results in increased expression of BCL2L11 protein] (PMID 25053825)
- quizartinib promotes the reaction [(+)-JQ1 compound results in increased expression of BCL2L11 protein] (PMID 25053825)
- quizartinib affects the reaction [RGFP966 results in increased cleavage of CASP3 protein] (PMID 34665271)
- quizartinib promotes the reaction [romidepsin results in increased cleavage of CASP3 protein] (PMID 34665271)
- RGFP966 affects the reaction [quizartinib results in increased cleavage of CASP3 protein] (PMID 34665271)
- romidepsin promotes the reaction [quizartinib results in increased cleavage of CASP3 protein] (PMID 34665271)
- (+)-JQ1 compound promotes the reaction [quizartinib results in decreased expression of CDK4 protein] (PMID 25053825)
- quizartinib promotes the reaction [(+)-JQ1 compound results in decreased expression of CDK4 protein] (PMID 25053825)
- (+)-JQ1 compound promotes the reaction [quizartinib results in decreased expression of CDK6 protein] (PMID 25053825)
- quizartinib promotes the reaction [(+)-JQ1 compound results in decreased expression of CDK6 protein] (PMID 25053825)
- (+)-JQ1 compound promotes the reaction [quizartinib results in increased expression of CDKN1A protein] (PMID 25053825)
- quizartinib inhibits the reaction [RGFP966 results in increased expression of CDKN1A protein] (PMID 34665271)
- quizartinib inhibits the reaction [romidepsin results in increased expression of CDKN1A protein] (PMID 34665271)
- quizartinib promotes the reaction [(+)-JQ1 compound results in increased expression of CDKN1A protein] (PMID 25053825)
- quizartinib promotes the reaction [RGFP966 results in decreased expression of CHEK1 protein] (PMID 34665271)
- quizartinib results in decreased expression of and results in increased phosphorylation of CHEK1 protein (PMID 34665271)
- RGFP966 promotes the reaction [quizartinib results in decreased expression of CHEK1 protein] (PMID 34665271)
- romidepsin promotes the reaction [quizartinib results in decreased expression of and results in increased phosphorylation of CHEK1 protein] (PMID 34665271)
- [quizartinib co-treated with spautin-1 co-treated with Chloroquine] results in increased transport of and affects the localization of CTSA protein (PMID 30821613)
- [quizartinib co-treated with spautin-1 co-treated with Chloroquine] results in increased transport of and affects the localization of CTSB protein (PMID 30821613)
- [quizartinib co-treated with spautin-1 co-treated with Chloroquine] results in increased transport of and affects the localization of CTSD protein (PMID 30821613)
- aloxistatin inhibits the reaction [[quizartinib co-treated with spautin-1] results in increased degradation of DDX3X protein] (PMID 30821613)
- Chloroquine inhibits the reaction [[quizartinib co-treated with spautin-1] results in increased degradation of DDX3X protein] (PMID 30821613)
- LAMP2 protein alternative form affects the reaction [[quizartinib co-treated with spautin-1 co-treated with Chloroquine] results in increased transport of and affects the localization of DDX3X protein] (PMID 30821613)
- leupeptin inhibits the reaction [[quizartinib co-treated with spautin-1] results in increased degradation of DDX3X protein] (PMID 30821613)
- [quizartinib co-treated with spautin-1 co-treated with Chloroquine] results in increased transport of and affects the localization of DDX3X protein (PMID 30821613)
- [quizartinib co-treated with spautin-1] results in increased degradation of DDX3X protein (PMID 30821613)
- aloxistatin inhibits the reaction [[quizartinib co-treated with spautin-1] results in increased degradation of EIF4A1 protein] (PMID 30821613)
- Chloroquine inhibits the reaction [[quizartinib co-treated with spautin-1] results in increased degradation of EIF4A1 protein] (PMID 30821613)
- LAMP2 protein alternative form affects the reaction [[quizartinib co-treated with spautin-1 co-treated with Chloroquine] results in increased transport of and affects the localization of EIF4A1 protein] (PMID 30821613)
- leupeptin inhibits the reaction [[quizartinib co-treated with spautin-1] results in increased degradation of EIF4A1 protein] (PMID 30821613)
- [quizartinib co-treated with spautin-1 co-treated with Chloroquine] results in increased transport of and affects the localization of EIF4A1 protein (PMID 30821613)
- [quizartinib co-treated with spautin-1] results in increased degradation of EIF4A1 protein (PMID 30821613)
- aloxistatin inhibits the reaction [[quizartinib co-treated with spautin-1] results in increased degradation of EIF4H protein] (PMID 30821613)
- Chloroquine inhibits the reaction [[quizartinib co-treated with spautin-1] results in increased degradation of EIF4H protein] (PMID 30821613)
- LAMP2 protein alternative form affects the reaction [[quizartinib co-treated with spautin-1 co-treated with Chloroquine] results in increased transport of and affects the localization of EIF4H protein] (PMID 30821613)
- leupeptin inhibits the reaction [[quizartinib co-treated with spautin-1] results in increased degradation of EIF4H protein] (PMID 30821613)
- [quizartinib co-treated with spautin-1 co-treated with Chloroquine] results in increased transport of and affects the localization of EIF4H protein (PMID 30821613)
- [quizartinib co-treated with spautin-1] results in increased degradation of EIF4H protein (PMID 30821613)
- quizartinib affects the reaction [RGFP966 results in decreased expression of and results in decreased phosphorylation of FLT3 protein alternative form] (PMID 34665271)
- quizartinib promotes the reaction [romidepsin results in decreased phosphorylation of FLT3 protein alternative form] (PMID 34665271)
- RGFP966 affects the reaction [quizartinib results in decreased phosphorylation of FLT3 protein alternative form] (PMID 34665271)
- romidepsin promotes the reaction [quizartinib results in decreased phosphorylation of FLT3 protein alternative form] (PMID 34665271)
- quizartinib affects the reaction [RGFP966 results in increased phosphorylation of H2AX protein] (PMID 34665271)
- quizartinib promotes the reaction [romidepsin results in increased phosphorylation of H2AX protein] (PMID 34665271)
- RGFP966 affects the reaction [quizartinib results in increased phosphorylation of H2AX protein] (PMID 34665271)
- romidepsin promotes the reaction [quizartinib results in increased phosphorylation of H2AX protein] (PMID 34665271)
- quizartinib promotes the reaction [romidepsin results in increased acetylation of H3-4 protein] (PMID 34665271)
- quizartinib promotes the reaction [RGFP966 results in increased acetylation of H4C1 protein] (PMID 34665271)
- quizartinib inhibits the reaction [(+)-JQ1 compound results in increased expression of HEXIM1 protein] (PMID 25053825)
- LAMP2 protein alternative form affects the reaction [[quizartinib co-treated with spautin-1 co-treated with Chloroquine] results in increased transport of and affects the localization of HK2 protein] (PMID 30821613)
- [quizartinib co-treated with spautin-1 co-treated with Chloroquine] results in increased transport of and affects the localization of HK2 protein (PMID 30821613)
- [quizartinib co-treated with spautin-1 co-treated with Chloroquine] results in increased transport of and affects the localization of HSPA8 protein alternative form (PMID 30821613)
- LAMP2 protein alternative form affects the reaction [[quizartinib co-treated with spautin-1 co-treated with Chloroquine] results in increased transport of and affects the localization of LAMP2 protein] (PMID 30821613)
- LAMP2 protein alternative form affects the reaction [[quizartinib co-treated with spautin-1 co-treated with Chloroquine] results in increased transport of and affects the localization of NFKBIA protein] (PMID 30821613)
- [quizartinib co-treated with spautin-1 co-treated with Chloroquine] results in increased transport of and affects the localization of LAMP2 protein (PMID 30821613)
- [quizartinib co-treated with spautin-1 co-treated with Chloroquine] results in increased transport of and affects the localization of LAMP2 protein alternative form (PMID 30821613)
- (+)-JQ1 compound promotes the reaction [quizartinib results in decreased phosphorylation of MAPK1 protein] (PMID 25053825)
- quizartinib affects the reaction [RGFP966 results in decreased phosphorylation of MAPK1 protein] (PMID 34665271)
- quizartinib promotes the reaction [(+)-JQ1 compound results in decreased phosphorylation of MAPK1 protein] (PMID 25053825)
- quizartinib promotes the reaction [romidepsin results in decreased phosphorylation of MAPK1 protein] (PMID 34665271)
- RGFP966 affects the reaction [quizartinib results in decreased phosphorylation of MAPK1 protein] (PMID 34665271)
- romidepsin promotes the reaction [quizartinib results in decreased phosphorylation of MAPK1 protein] (PMID 34665271)
- (+)-JQ1 compound promotes the reaction [quizartinib results in decreased phosphorylation of MAPK3 protein] (PMID 25053825)
- quizartinib affects the reaction [RGFP966 results in decreased phosphorylation of MAPK3 protein] (PMID 34665271)
- quizartinib promotes the reaction [(+)-JQ1 compound results in decreased phosphorylation of MAPK3 protein] (PMID 25053825)
- quizartinib promotes the reaction [romidepsin results in decreased phosphorylation of MAPK3 protein] (PMID 34665271)
- RGFP966 affects the reaction [quizartinib results in decreased phosphorylation of MAPK3 protein] (PMID 34665271)
- romidepsin promotes the reaction [quizartinib results in decreased phosphorylation of MAPK3 protein] (PMID 34665271)
- (+)-JQ1 compound promotes the reaction [quizartinib results in decreased expression of MYC protein] (PMID 25053825)
- quizartinib promotes the reaction [(+)-JQ1 compound results in decreased expression of MYC protein] (PMID 25053825)
- [quizartinib co-treated with spautin-1 co-treated with Chloroquine] results in increased transport of and affects the localization of NFKBIA protein (PMID 30821613)
- (+)-JQ1 compound promotes the reaction [quizartinib results in increased cleavage of PARP1 protein] (PMID 25053825)
- quizartinib promotes the reaction [(+)-JQ1 compound results in increased cleavage of PARP1 protein] (PMID 25053825)
- quizartinib promotes the reaction [romidepsin results in decreased expression of RAD51 protein] (PMID 34665271)
- romidepsin promotes the reaction [quizartinib results in decreased expression of RAD51 protein] (PMID 34665271)
- quizartinib affects the reaction [RGFP966 results in increased phosphorylation of RPA2 protein] (PMID 34665271)
- RGFP966 affects the reaction [quizartinib results in increased phosphorylation of RPA2 protein] (PMID 34665271)
- quizartinib promotes the reaction [romidepsin results in decreased expression of and results in decreased phosphorylation of STAT5 protein] (PMID 34665271)
- quizartinib results in decreased expression of and results in decreased phosphorylation of STAT5 protein (PMID 34665271)
- romidepsin promotes the reaction [quizartinib results in decreased expression of and results in decreased phosphorylation of STAT5 protein] (PMID 34665271)
- (+)-JQ1 compound promotes the reaction [quizartinib results in decreased phosphorylation of STAT5A protein] (PMID 25053825)
- quizartinib promotes the reaction [(+)-JQ1 compound results in decreased phosphorylation of STAT5A protein] (PMID 25053825)
- (+)-JQ1 compound promotes the reaction [quizartinib results in decreased phosphorylation of STAT5B protein] (PMID 25053825)
- quizartinib promotes the reaction [(+)-JQ1 compound results in decreased phosphorylation of STAT5B protein] (PMID 25053825)
- RGFP966 promotes the reaction [quizartinib results in decreased expression of TP53 protein] (PMID 34665271)
- romidepsin promotes the reaction [quizartinib results in decreased expression of TP53 protein] (PMID 34665271)
- quizartinib promotes the reaction [RGFP966 results in decreased expression of WEE1 protein] (PMID 34665271)
- quizartinib promotes the reaction [romidepsin results in decreased expression of WEE1 protein] (PMID 34665271)
- RGFP966 promotes the reaction [quizartinib results in decreased expression of WEE1 protein] (PMID 34665271)
- romidepsin promotes the reaction [quizartinib results in decreased expression of WEE1 protein] (PMID 34665271)

Effects on cell and tissue processes:
- BRD4 mutant form promotes the reaction [quizartinib results in increased apoptotic process], in Blood, Cell Line, Tumor (PMID 25053825)
- (+)-JQ1 compound promotes the reaction [quizartinib results in increased apoptotic process], in Blood, Cell Line, Tumor (PMID 25053825)
- [palbociclib results in increased susceptibility to quizartinib] which results in increased apoptotic process, in Blood, Cell Line, Tumor (PMID 27099147)
- quizartinib promotes the reaction [(+)-JQ1 compound results in increased apoptotic process], in Blood, Cell Line, Tumor (PMID 25053825)
- quizartinib results in increased apoptotic process, in Blood, Cell Line, Tumor (PMID 25053825)
- [RGFP966 co-treated with quizartinib] results in increased apoptotic process, in Myoblasts, Cell Line, Tumor (PMID 34665271)
- quizartinib promotes the reaction [(+)-JQ1 compound results in increased cell death], in Blood, Stem Cells, Tumor Cells, Cultured (PMID 25053825)
- quizartinib promotes the reaction [RGFP966 results in increased cell death], in Myoblasts, Cell Line, Tumor (PMID 34665271)
- quizartinib promotes the reaction [romidepsin results in decreased cell population proliferation], in Myoblasts, Cell Line, Tumor (PMID 34665271)
- quizartinib results in decreased cell population proliferation, in Blood, Cell Line, Tumor (PMID 25053825)
- quizartinib results in decreased cell population proliferation, in Myoblasts, Cell Line, Tumor (PMID 34665271)
- romidepsin promotes the reaction [quizartinib results in decreased cell population proliferation], in Myoblasts, Cell Line, Tumor (PMID 34665271)
- quizartinib promotes the reaction [RGFP966 results in decreased cellular metabolic process], in Myoblasts, Cell Line, Tumor (PMID 34665271)
- quizartinib promotes the reaction [romidepsin results in decreased cellular metabolic process], in Myoblasts, Cell Line, Tumor (PMID 34665271)
- quizartinib results in decreased cellular metabolic process, in Myoblasts, Cell Line, Tumor (PMID 34665271)
- RGFP966 promotes the reaction [quizartinib results in decreased cellular metabolic process], in Myoblasts, Cell Line, Tumor (PMID 34665271)
- romidepsin promotes the reaction [quizartinib results in decreased cellular metabolic process], in Myoblasts, Cell Line, Tumor (PMID 34665271)
- [quizartinib co-treated with spautin-1] results in increased chaperone-mediated autophagy, in Breast, Cell Line, Tumor (PMID 30821613)
- [[quizartinib co-treated with spautin-1] results in increased chaperone-mediated autophagy] which results in increased lysosomal transport, in Breast, Cell Line, Tumor (PMID 30821613)
- [[quizartinib co-treated with romidepsin] affects mitotic cell cycle process] which results in increased G0 to G1 transition, in Myoblasts, Cell Line, Tumor (PMID 34665271)
- quizartinib promotes the reaction [[RGFP966 affects mitotic cell cycle process] which results in increased G0 to G1 transition], in Myoblasts, Cell Line, Tumor (PMID 34665271)
- [quizartinib affects mitotic cell cycle process] which results in decreased G2/M transition of mitotic cell cycle, in Myoblasts, Cell Line, Tumor (PMID 34665271)
- romidepsin promotes the reaction [[quizartinib affects mitotic cell cycle process] which results in decreased G2/M transition of mitotic cell cycle], in Myoblasts, Cell Line, Tumor (PMID 34665271)
- [quizartinib co-treated with spautin-1] results in increased lysosomal transport, in Breast, Cell Line, Tumor (PMID 30821613)
- quizartinib affects mitotic cell cycle process, in Myoblasts, Cell Line, Tumor (PMID 34665271)
- [quizartinib affects mitotic cell cycle process] which results in decreased mitotic S phase, in Myoblasts, Cell Line, Tumor (PMID 34665271)
- [quizartinib affects mitotic cell cycle process] which results in increased mitotic G1 phase, in Myoblasts, Cell Line, Tumor (PMID 34665271)
- [quizartinib co-treated with romidepsin] affects mitotic cell cycle process, in Myoblasts, Cell Line, Tumor (PMID 34665271)
- quizartinib results in increased myeloid cell differentiation, in Myeloid Cells (PMID 25053825)
- LAMP2 protein alternative form affects the reaction [[quizartinib co-treated with spautin-1] results in decreased translation], in Ovary, Cell Line, Tumor (PMID 30821613)
- [quizartinib co-treated with spautin-1] results in decreased translation, in Ovary, Cell Line, Tumor (PMID 30821613)
